MNXR175112: xenobiotic-transporting ATPase

Reaction: H(+) (MNXM1) [side 1] + ADP (MNXM40333) [side 1] + lividomycin B (MNXM60278) [side 2] + phosphate (MNXM9) [side 1] = ATP (MNXM3) [side 1] + lividomycin B (MNXM60278) [side 1] + H2O (WATER) [side 1]
Mass and charge balanced. Transport between compartments.
Compounds:
- H(+) (MNXM1; mnx:PROTON), H, charge 1, SMILES [H+]
- ADP (MNXM40333; chebi:456216), C10H12N5O10P2, charge -3, SMILES NC1=NC=NC2=C1N=CN2[C@@H]1O[C@H](COP(=O)([O-])OP(=O)([O-])[O-])[C@@H](O)[C@H]1O
- lividomycin B (MNXM60278; chebi:71962), C23H45N5O13, charge 0, SMILES NC[C@@H]1O[C@H](O[C@H]2[C@@H](O)[C@H](O[C@@H]3[C@@H](O)[C@H](N)C[C@H](N)[C@H]3O[C@H]3O[C@H](CO)[C@@H](O)C[C@H]3N)O[C@@H]2CO)[C@H](N)[C@@H](O)[C@@H]1O
- phosphate (MNXM9; chebi:43474), HO4P, charge -2, SMILES [H]OP(=O)([O-])[O-]
- ATP (MNXM3; chebi:30616), C10H12N5O13P3, charge -4, SMILES NC1=NC=NC2=C1N=CN2[C@@H]1O[C@H](COP(=O)([O-])OP(=O)([O-])OP(=O)([O-])[O-])[C@@H](O)[C@H]1O
- H2O (WATER; mnx:WATER), H2O, charge 0, SMILES [H]O[H]
EC numbers: 3.6.3.44 (Transferred entry: 7.6.2.2)

The same reaction in each source database:
- ModelSEED rxn18810 (xenobiotic-transporting ATPase; 3.6.3.44-RXN.ce.metaexp.CPD-14176_CPD-14176; ATP phosphohydrolase (steroid-exporting); ATP phosphohydrolase (xenobiotic-exporting); MDR protein; P-glycoprotein; PDR protein; multidrug-resistance protein; pleiotropic-drug-resistance protein; steroid-transporting ATPase): H2O [inside] + ATP [inside] + Lividomycin B [inside] = ADP [inside] + Phosphate [inside] + H+ [inside] + Lividomycin B [outside]
